SynGO synapse annotation of Lamb2
Organism: Mus musculus
Type: Gene Ontology causal activity model
Rationale: Fig.2: "Laminins are a component of CNS synapses" - "Four different antibodies detect the laminin β2 chain in our preparations of hippocampal synaptosomes: C1, 5F11, D79, and C4 (Fig. 2b). Each of these antibodies also detects the β2 chain in a matrix prepared from Müller cells, which are known to produce the β2 chain in the retina (Libby et al., 1997) (e.g., C4, Fig. 2b). Thus, we conclude that the β2 chain is likely a component of laminins in the extracellular matrix at the hippocampal synapse." Fig.3+Table 1: "Hippocampal synapses lacking the laminin β2 chain are malformed" - "We calculated the width of the synaptic cleft by measuring the distance between the pre- and the post-synaptic membrane at 4 different positions (see diagram in Table 1) along the synapse: at each edge of the active zone, as defined by the edges of the post-synaptic density (PSD) (A and D), and near the center of the active zone (B and C). In β2 KO mice, the average distance between the pre- and post-synaptic membrane is 31% greater than in wild-type mice (Table 1). The width of the synaptic cleft in the β2 KO mice is also highly inconsistent, presenting an unusual variation along the length of the synapse in the distance between the pre- and post-synaptic membranes (compare width at positions A, B, C, and D in Table 1). In contrast, there is minimal variation in the wild-type cleft. An example of the inconsistent width in the synaptic cleft of β2 KO mice is shown in Fig. 3. The synapses in the hippocampi of β2 KO mice also occasionally exhibit misapposition of membranes or even partial detachment of the pre- and post-synaptic membranes, leading to a seeming rupture of the synaptic cleft (Fig. 3)." Fig.5: "Laminins provided by post-synaptic neurons stabilize neuronal synapses" - "In control mixed cultures, where both GFP+ and GFP- neurons were from wild-type hippocampi (i.e., were from GFP+/β2+/+ and GFP-/β2+/+ animals), the synaptic density was not different between the two populations of dendrites (GFP+ dendrites had 99.5 ± 2.2% of the density of GFP- dendrites). These data demonstrate that the mere presence of GFP had no effect on the density of synapses. However, in mixed cultures where GFP+ dendrites were β2+/+ and GFP- dendrites were β2-/- (Fig. 5b), the lack of the laminin β2 chain from the post-synaptic neuron results in a 48% reduction in synaptic density on β2-/- dendrites (Fig. 5c), consistent with a post-synaptic source of the stabilizing laminins. ". Experimental description: - "For mixed cultures, an approximately equal number of hippocampal cells from wild-type or laminin β2-null mice..."
Gene products: Lamb2

Annotated activities:
1. structural constituent of synapse-associated extracellular matrix, enabled by Lamb2 [PMID 17189701]